# Folate-binding
Organism: Homo sapiens
Source: UniProt keyword, keyword

Members (8):
1. FOLR1, FOLR2, FOLR3, FTCD, GNMT, MTHFS, SLC19A1, SLC46A1